Organism: Xanthobacter versatilis

Sub-pathway: riboflavin from 2-hydroxy-3-oxobutyl phosphate and 5-amino-6-(D-ribitylamino)uracil
Step 1 of 2: 6,7-dimethyl-8-ribityllumazine synthase, gene ribH (Xaut_4280), UniProt A7INA7, EC 2.5.1.78
  (2S)-2-hydroxy-3-oxobutyl phosphate + 5-amino-6-(D-ribitylamino)uracil = 6,7-dimethyl-8-(1-D-ribityl)lumazine + phosphate + 2 H2O + H(+) [RHEA:26152]
  Function: Catalyzes the formation of 6,7-dimethyl-8-ribityllumazine by condensation of 5-amino-6-(D-ribitylamino)uracil with 3,4-dihydroxy-2-butanone 4-phosphate. This is the penultimate step in the biosynthesis of riboflavin.
  Evidence for the pathway: by sequence model

Pathway: riboflavin biosynthesis (cofactor biosynthesis) in Xanthobacter versatilis.
